MNXR185869: reaction in the MetaNetX namespace

Reaction: neomethymycin (MNXM1364049) + 2 H(+) (MNXM1) + 2 Reduced-ferredoxins (MNXM681091) + O2 (MNXM735438) = novamethymycin (MNXM146299) + 2 Oxidized-ferredoxins (MNXM588581) + H2O (WATER)
Mass and charge balanced.
Compounds:
- neomethymycin (MNXM1364049; chebi:77353), C25H44NO7, charge 1, SMILES C[C@@H]1C[C@H]([NH+](C)C)[C@@H](O)[C@H](O[C@H]2[C@@H](C)C[C@@H](C)C(=O)/C=C/[C@@H](C)[C@@H]([C@@H](C)O)OC(=O)[C@@H]2C)O1
- H(+) (MNXM1; mnx:PROTON), H, charge 1, SMILES [H+]
- Reduced-ferredoxins (MNXM681091; seedM:cpd28082), Fe2S2*8, charge 5, SMILES [*][*][Fe+2]1([*][*])S[Fe+3]([*][*])([*][*])S1
- O2 (MNXM735438; chebi:15379), O2, charge 0, SMILES O=O
- novamethymycin (MNXM146299; chebi:77354), C25H44NO8, charge 1, SMILES C[C@@H]1C[C@H]([NH+](C)C)[C@@H](O)[C@H](O[C@H]2[C@@H](C)C[C@@H](C)C(=O)/C=C/[C@](C)(O)[C@@H]([C@@H](C)O)OC(=O)[C@@H]2C)O1
- Oxidized-ferredoxins (MNXM588581; seedM:cpd27757), Fe2S2*8, charge 6, SMILES [*][*][Fe+3]1([*][*])S[Fe+3]([*][*])([*][*])S1
- H2O (WATER; mnx:WATER), H2O, charge 0, SMILES [H]O[H]

The same reaction in each source database:
- ModelSEED rxn44675: O2 + 2 H+ + Neomethymycin + 2 Reduced-ferredoxins = H2O + 2 Oxidized-ferredoxins + Novamethymycin
